Reaction catalysed:
- tRNA(Met) + L-methionine + ATP = L-methionyl-tRNA(Met) + AMP + diphosphate
Rhea reactions: tRNA(Met) + L-methionine + ATP = L-methionyl-tRNA(Met) + AMP + diphosphate (RHEA:13481)
Cofactors recorded on its proteins: Zn(2+) (430), Mg(2+) (1)

- Leptospira interrogans serogroup Icterohaemorrhagiae serovar Lai (strain 56601): metG (Q8EZD6)
- Leptospira interrogans serogroup Icterohaemorrhagiae serovar copenhageni (strain Fiocruz L1-130): metG (Q72MR4)
- Leptothrix cholodnii (strain ATCC 51168 / LMG 8142 / SP-6) (Leptothrix discophora (strain SP-6)): metG (B1XWM2)
- Listeria innocua serovar 6a (strain ATCC BAA-680 / CLIP 11262): metG (Q92F90)
- Listeria monocytogenes serotype 4b (strain F2365): metG (Q724N6)
- Listeria monocytogenes serovar 1/2a (strain ATCC BAA-679 / EGD-e): metG (Q8YAF2)
- Magnetococcus marinus (strain ATCC BAA-1437 / JCM 17883 / MC-1): metG (A0L8S1)
- Mannheimia succiniciproducens (strain KCTC 0769BP / MBEL55E): metG (Q65S22)
- Maricaulis maris (strain MCS10) (Caulobacter maris): metG (Q0ANL8)
- Marinobacter nauticus (strain ATCC 700491 / DSM 11845 / VT8) (Marinobacter aquaeolei): metG (A1TZ66)
- Mesorhizobium japonicum (strain LMG 29417 / CECT 9101 / MAFF 303099) (Mesorhizobium loti (strain MAFF 303099)): metG (Q98MV8)
- Metallosphaera sedula (strain ATCC 51363 / DSM 5348 / JCM 9185 / NBRC 15509 / TH2): metG (A4YI01)
- Methanobrevibacter smithii (strain ATCC 35061 / DSM 861 / OCM 144 / PS): metG (A5UJ98)
- Methanocaldococcus jannaschii (strain ATCC 43067 / DSM 2661 / JAL-1 / JCM 10045 / NBRC 100440) (Methanococcus jannaschii): metG (Q58659)
- Methanocella arvoryzae (strain DSM 22066 / NBRC 105507 / MRE50): metG (Q0W0H2)
- Methanococcoides burtonii (strain DSM 6242 / NBRC 107633 / OCM 468 / ACE-M): metG (Q12UQ9)
- Methanococcus aeolicus (strain ATCC BAA-1280 / DSM 17508 / OCM 812 / Nankai-3): metG (A6UUN1)
- Methanococcus maripaludis (strain C5 / ATCC BAA-1333): metG (A4FZL1)
- Methanococcus maripaludis (strain C7 / ATCC BAA-1331): metG (A6VIW5)
- Methanococcus maripaludis (strain DSM 14266 / JCM 13030 / NBRC 101832 / S2 / LL): metG (Q6M0E5)
- Methanococcus vannielii (strain ATCC 35089 / DSM 1224 / JCM 13029 / OCM 148 / SB): metG (A6URW2)
- Methanocorpusculum labreanum (strain ATCC 43576 / DSM 4855 / Z): metG (A2SRE2)
- Methanoculleus marisnigri (strain ATCC 35101 / DSM 1498 / JR1): metG (A3CX39)
- Methanopyrus kandleri (strain AV19 / DSM 6324 / JCM 9639 / NBRC 100938): metG (Q8TX28)
- Methanoregula boonei (strain DSM 21154 / JCM 14090 / 6A8): metG (A7I6H7)
- Methanosarcina acetivorans (strain ATCC 35395 / DSM 2834 / JCM 12185 / C2A): metG (Q8TIU5)
- Methanosarcina barkeri (strain Fusaro / DSM 804): metG (Q46F18)
- Methanosarcina mazei (strain ATCC BAA-159 / DSM 3647 / Goe1 / Go1 / JCM 11833 / OCM 88) (Methanosarcina frisia): metG (Q8PYJ4)
- Methanosphaera stadtmanae (strain ATCC 43021 / DSM 3091 / JCM 11832 / MCB-3): metG (Q2NI31)
- Methanosphaerula palustris (strain ATCC BAA-1556 / DSM 19958 / E1-9c): metG (B8GFL4)
- Methanospirillum hungatei JF-1 (strain ATCC 27890 / DSM 864 / NBRC 100397 / JF-1): metG (Q2FU77)
- Methanothermobacter thermautotrophicus (strain ATCC 29096 / DSM 1053 / JCM 10044 / NBRC 100330 / Delta H) (Methanobacterium thermoautotrophicum): metG (O26687)
- Methanothrix thermoacetophila (strain DSM 6194 / JCM 14653 / NBRC 101360 / PT) (Methanosaeta thermophila): metG (A0B7K2)
- Methylibium petroleiphilum (strain ATCC BAA-1232 / LMG 22953 / PM1): metG (A2SEY3)
- Methylobacillus flagellatus (strain ATCC 51484 / DSM 6875 / VKM B-1610 / KT): metG1 (Q1H2F4)
- Methylococcus capsulatus (strain ATCC 33009 / NCIMB 11132 / Bath): metG (Q60CR0)
- Mus musculus (Mouse): Mars1 (Q68FL6), Mars2 (Q499X9)
- Mycobacterium bovis (strain ATCC BAA-935 / AF2122/97): metG (P59952)
- Mycobacterium leprae (strain TN): metG (Q9CD55)
- Mycobacterium tuberculosis (strain ATCC 25618 / H37Rv): metG (P9WFU5)
- Mycobacterium tuberculosis (strain CDC 1551 / Oshkosh): metG (P9WFU4)
- Mycoplasmoides genitalium (strain ATCC 33530 / DSM 19775 / NCTC 10195 / G37) (Mycoplasma genitalium): metG (P47267)
- Mycoplasmoides pneumoniae (strain ATCC 29342 / M129 / Subtype 1) (Mycoplasma pneumoniae): metG (P75091)
- Mycoplasmopsis pulmonis (strain UAB CTIP) (Mycoplasma pulmonis): metG (Q50319)
- Myxococcus xanthus (strain DK1622): metG (Q1D8K2)
- Nanoarchaeum equitans (strain Kin4-M): metG (Q74MZ1)
- Natronomonas pharaonis (strain ATCC 35678 / DSM 2160 / CIP 103997 / JCM 8858 / NBRC 14720 / NCIMB 2260 / Gabara) (Halobacterium pharaonis): metG (Q3IT47)
- Neisseria gonorrhoeae (strain ATCC 700825 / FA 1090): metG (Q5F585)
- Neisseria meningitidis serogroup A / serotype 4A (strain DSM 15465 / Z2491): metG (Q9JWP0)
- Neisseria meningitidis serogroup B (strain ATCC BAA-335 / MC58): metG (Q9K1Q0)
- Neisseria meningitidis serogroup C (strain 053442): metG (A9LZS9)
- Neisseria meningitidis serogroup C / serotype 2a (strain ATCC 700532 / DSM 15464 / FAM18): metG (A1KR57)
- Neurospora crassa (strain ATCC 24698 / 74-OR23-1A / CBS 708.71 / DSM 1257 / FGSC 987): 93G11.130 (Q9C2H9)
- Nitrosococcus oceani (strain ATCC 19707 / BCRC 17464 / JCM 30415 / NCIMB 11848 / C-107): metG (Q3JCG5)
- Nitrosomonas europaea (strain ATCC 19718 / CIP 103999 / KCTC 2705 / NBRC 14298): metG (Q82WP0)
- Nitrosomonas eutropha (strain DSM 101675 / C91 / Nm57): metG (Q0AES9)
- Nitrosospira multiformis (strain ATCC 25196 / NCIMB 11849 / C 71): metG (Q2Y7P0)
- Nocardioides sp. (strain ATCC BAA-499 / JS614): metG (A1SGG5)
- Nostoc sp. (strain PCC 7120 / SAG 25.82 / UTEX 2576): metG (Q8Z068)
- Oceanobacillus iheyensis (strain DSM 14371 / CIP 107618 / JCM 11309 / KCTC 3954 / HTE831): metG (P59079)
- Oryza sativa subsp. japonica (Rice): Os06g0508700 (Q9ZTS1)
- Parabacteroides distasonis (strain ATCC 8503 / DSM 20701 / CIP 104284 / JCM 5825 / NCTC 11152): metG (A6LFP0)
- Paraburkholderia xenovorans (strain LB400): metG (Q143I7)
- Paracidovorax citrulli (strain AAC00-1) (Acidovorax citrulli): metG (A1TTU1)
- Paracoccus denitrificans (strain Pd 1222): metG (A1B3P3)
- Pasteurella multocida (strain Pm70): metG (P57838)
- Pectobacterium atrosepticum (strain SCRI 1043 / ATCC BAA-672) (Erwinia carotovora subsp. atroseptica): metG (Q6D7B6)
- Pectobacterium carotovorum subsp. carotovorum (strain PC1): metG (C6DCI4)
- Pelodictyon phaeoclathratiforme (strain DSM 5477 / BU-1): metG (B4SGQ6)
- Phocaeicola vulgatus (strain ATCC 8482 / DSM 1447 / JCM 5826 / CCUG 4940 / NBRC 14291 / NCTC 11154) (Bacteroides vulgatus): metG (A6KYR3)
- Photobacterium profundum (strain SS9): metG (Q6LSZ7)
- Photorhabdus laumondii subsp. laumondii (strain DSM 15139 / CIP 105565 / TT01) (Photorhabdus luminescens subsp. laumondii): metG (Q7N6J6)
- Picrophilus torridus (strain ATCC 700027 / DSM 9790 / JCM 10055 / NBRC 100828 / KAW 2/3): metG (Q6L1M5)
- Polaromonas naphthalenivorans (strain CJ2): metG (A1VKF9)
- Polaromonas sp. (strain JS666 / ATCC BAA-500): metG (Q12F12)
- Porphyromonas gingivalis (strain ATCC 33277 / DSM 20709 / CIP 103683 / JCM 12257 / NCTC 11834 / 2561): metG (B2RHF5)
- Porphyromonas gingivalis (strain ATCC BAA-308 / W83): metG (Q7MXK7)
- Proteus mirabilis (strain HI4320): metG (B4ESY6)
- Protochlamydia amoebophila (strain UWE25): metG (Q6MDG0)
- Pseudoalteromonas atlantica (strain T6c / ATCC BAA-1087): metG (Q15UM1)
- Pseudoalteromonas translucida (strain TAC 125): metG (Q3IL10)
- Pseudomonas aeruginosa (strain ATCC 15692 / DSM 22644 / CIP 104116 / JCM 14847 / LMG 12228 / 1C / PRS 101 / PAO1): metG (Q9HYC7)
- Pseudomonas aeruginosa (strain LESB58): metG (B7UWJ8)
- Pseudomonas aeruginosa (strain UCBPP-PA14): metG (Q02QX1)
- Pseudomonas entomophila (strain DSM 28517 / CCUG 61470 / CECT 7985 / L48): metG (Q1IDZ3)
- Pseudomonas fluorescens (strain ATCC BAA-477 / NRRL B-23932 / Pf-5): metG (Q4K758)
- Pseudomonas fluorescens (strain Pf0-1): metG (Q3K7L0)
- Pseudomonas fluorescens (strain SBW25): metG (C3KBZ7)
- Pseudomonas paraeruginosa (strain DSM 24068 / PA7) (Pseudomonas aeruginosa (strain PA7)): metG (A6V1U3)
- Pseudomonas putida (strain ATCC 47054 / DSM 6125 / CFBP 8728 / NCIMB 11950 / KT2440): metG (Q88NV7)
- Pseudomonas putida (strain ATCC 700007 / DSM 6899 / JCM 31910 / BCRC 17059 / LMG 24140 / F1): metG (A5VZI8)
- Pseudomonas putida (strain GB-1): metG (B0KUD8)
- Pseudomonas putida (strain W619): metG (B1J1D1)
- Pseudomonas savastanoi pv. phaseolicola (strain 1448A / Race 6) (Pseudomonas syringae pv. phaseolicola (strain 1448A / Race 6)): metG (Q48LT7)
- Pseudomonas syringae pv. syringae (strain B728a): metG (Q4ZPK6)
- Pseudomonas syringae pv. tomato (strain ATCC BAA-871 / DC3000): metG (Q87XN0)
- Psychrobacter arcticus (strain DSM 17307 / VKM B-2377 / 273-4): metG (Q4FRS8)
- Psychrobacter cryohalolentis (strain ATCC BAA-1226 / DSM 17306 / VKM B-2378 / K5): metG (Q1QAD0)
- Psychrobacter sp. (strain PRwf-1): metG (A5WG58)
- Psychromonas ingrahamii (strain DSM 17664 / CCUG 51855 / 37): metG (A1SVA5)
- Pyrobaculum aerophilum (strain ATCC 51768 / DSM 7523 / JCM 9630 / CIP 104966 / NBRC 100827 / IM2): metG (Q8ZU56)
- Pyrobaculum arsenaticum (strain DSM 13514 / JCM 11321 / PZ6): metG (A4WKG3)
- Pyrobaculum calidifontis (strain DSM 21063 / JCM 11548 / VA1): metG (A3MVB7)
- Pyrobaculum islandicum (strain DSM 4184 / JCM 9189 / GEO3): metG (A1RRE2)
- Pyrobaculum neutrophilum (strain DSM 2338 / JCM 9278 / NBRC 100436 / V24Sta) (Thermoproteus neutrophilus): metG (B1YAZ7)
- Pyrococcus abyssi (strain GE5 / Orsay): metG (Q9V011)
- Pyrococcus furiosus (strain ATCC 43587 / DSM 3638 / JCM 8422 / Vc1): metG (Q8U221)
- Pyrococcus horikoshii (strain ATCC 700860 / DSM 12428 / JCM 9974 / NBRC 100139 / OT-3): metG (O58721)
- Ralstonia nicotianae (strain ATCC BAA-1114 / GMI1000) (Ralstonia solanacearum): metG (Q8XWT9)
- Rhizobium meliloti (strain 1021) (Ensifer meliloti) (Sinorhizobium meliloti): metG (Q92PX0)
- Rhodopirellula baltica (strain DSM 10527 / NCIMB 13988 / SH1): metG (Q7URP3)
- Rickettsia bellii (strain RML369-C): metG (Q1RJZ5)
- Rickettsia conorii (strain ATCC VR-613 / Malish 7): metG (Q92GS6)
- Rickettsia felis (strain ATCC VR-1525 / URRWXCal2) (Rickettsia azadi): metG (Q4UMX2)
- Rickettsia prowazekii (strain Madrid E): metG (Q9ZCP0)
- Rickettsia typhi (strain ATCC VR-144 / Wilmington): metG (Q68W54)
- Roseiflexus castenholzii (strain DSM 13941 / HLO8): metG (A7NND5)
- Roseiflexus sp. (strain RS-1): metG (A5UUW9)
- Roseobacter denitrificans (strain ATCC 33942 / OCh 114) (Erythrobacter sp. (strain OCh 114)) (Roseobacter denitrificans): metG (Q166L9)
- Rubrobacter xylanophilus (strain DSM 9941 / JCM 11954 / NBRC 16129 / PRD-1): metG (Q1AST1)
- Ruegeria pomeroyi (strain ATCC 700808 / DSM 15171 / DSS-3) (Silicibacter pomeroyi): metG (Q5LTL1)
- Ruegeria sp. (strain TM1040) (Silicibacter sp.): metG (Q1GEI7)
- Ruthia magnifica subsp. Calyptogena magnifica: metG (A1AWL4)
- Saccharolobus islandicus (strain M.14.25 / Kamchatka #1) (Sulfolobus islandicus): metG (C3MW97)
- Saccharolobus solfataricus (strain ATCC 35092 / DSM 1617 / JCM 11322 / P2) (Sulfolobus solfataricus): metG (Q9UWW2)
- Saccharomyces cerevisiae (strain ATCC 204508 / S288c) (Baker's yeast): MES1 (P00958), MSM1 (P22438)
- Saccharophagus degradans (strain 2-40 / ATCC 43961 / DSM 17024): metG (Q21I21)
- Saccharopolyspora erythraea (strain ATCC 11635 / DSM 40517 / JCM 4748 / NBRC 13426 / NCIMB 8594 / NRRL 2338): metG (A4F7W6)
- Salinibacter ruber (strain DSM 13855 / M31): metG (Q2S2A3)
- Salinispora arenicola (strain CNS-205): metG (A8M218)
- Salinispora tropica (strain ATCC BAA-916 / DSM 44818 / JCM 13857 / NBRC 105044 / CNB-440): metG (A4X307)
- Salmonella agona (strain SL483): metG (B5EXZ5)
- Salmonella arizonae (strain ATCC BAA-731 / CDC346-86 / RSK2980): metG (A9MKV0)
- Salmonella choleraesuis (strain SC-B67): metG (Q57MI5)
- Salmonella dublin (strain CT_02021853): metG (B5FMX1)
- Salmonella enteritidis PT4 (strain P125109): metG (B5R0E7)
- Salmonella gallinarum (strain 287/91 / NCTC 13346): metG (B5RBZ5)
- Salmonella heidelberg (strain SL476): metG (B4T9X0)
- Salmonella newport (strain SL254): metG (B4SXY7)
- Salmonella paratyphi A (strain AKU_12601): metG (B5BE81)
- Salmonella paratyphi A (strain ATCC 9150 / SARB42): metG (Q5PJ43)
- Salmonella paratyphi B (strain ATCC BAA-1250 / SPB7): metG (A9N7I2)
- Salmonella paratyphi C (strain RKS4594): metG (C0Q0Y1)
- Salmonella schwarzengrund (strain CVM19633): metG (B4TNL2)
- Salmonella typhi: metG (Q8Z5C3)
- Salmonella typhimurium (strain LT2 / SGSC1412 / ATCC 700720): metG (Q8ZNN4)
- Schizosaccharomyces pombe (strain 972 / ATCC 24843) (Fission yeast): rar1 (Q9UUF2), SPAC27E2.06c (O14000)
- Serratia proteamaculans (strain 568): metG (A8GC37)
- Shewanella amazonensis (strain ATCC BAA-1098 / SB2B): metG (A1S798)
- Shewanella baltica (strain OS155 / ATCC BAA-1091): metG (A3D5E5)
- Shewanella baltica (strain OS185): metG (A6WP56)
- Shewanella baltica (strain OS195): metG (A9L4F6)
- Shewanella baltica (strain OS223): metG (B8E958)
- Shewanella denitrificans (strain OS217 / ATCC BAA-1090 / DSM 15013): metG (Q12MI8)
- Shewanella frigidimarina (strain NCIMB 400): metG (Q081H3)
- Shewanella halifaxensis (strain HAW-EB4): metG (B0TJ05)
- Shewanella loihica (strain ATCC BAA-1088 / PV-4): metG (A3QD92)
- Shewanella oneidensis (strain ATCC 700550 / JCM 31522 / CIP 106686 / LMG 19005 / NCIMB 14063 / MR-1): metG (Q8EDX2)
- Shewanella pealeana (strain ATCC 700345 / ANG-SQ1): metG (A8H3V2)
- Shewanella putrefaciens (strain CN-32 / ATCC BAA-453): metG (A4Y7K8)
- Shewanella sediminis (strain HAW-EB3): metG (A8FWN7)
- Shewanella sp. (strain ANA-3): metG (A0KW24)
- Shewanella sp. (strain MR-4): metG (Q0HJN6)
- Shewanella sp. (strain MR-7): metG (Q0HVY2)
- Shewanella sp. (strain W3-18-1): metG (A1RIY0)
- Shewanella woodyi (strain ATCC 51908 / MS32): metG (B1KQM2)
- Shigella boydii serotype 18 (strain CDC 3083-94 / BS512): metG (B2TVX7)
- Shigella boydii serotype 4 (strain Sb227): metG (Q323B4)
- Shigella dysenteriae serotype 1 (strain Sd197): metG (Q32EI8)
- Shigella flexneri: metG (Q83KH0)
- Shigella flexneri serotype 5b (strain 8401): metG (Q0T324)
- Shigella sonnei (strain Ss046): metG (Q3Z096)
- Sodalis glossinidius (strain morsitans): metG (Q2NUD0)
- Sorangium cellulosum (strain So ce56) (Polyangium cellulosum (strain So ce56)): metG1 (A9FBU8)
- Staphylococcus aureus (strain COL): metG (Q5HII6)
- Staphylococcus aureus (strain MRSA252): metG (Q6GJI1)
- Staphylococcus aureus (strain MSSA476): metG (Q6GBZ8)
- Staphylococcus aureus (strain MW2): metG (Q8NY00)
- Staphylococcus aureus (strain Mu50 / ATCC 700699): metG (P67578)
- Staphylococcus aureus (strain N315): metG (P67579)
- Staphylococcus epidermidis (strain ATCC 12228 / FDA PCI 1200): metG (Q8CQU3)
- Staphylococcus epidermidis (strain ATCC 35984 / DSM 28319 / BCRC 17069 / CCUG 31568 / BM 3577 / RP62A): metG (Q5HRR5)
- Staphylococcus haemolyticus (strain JCSC1435): metG (Q4L3E7)
- Staphylococcus saprophyticus subsp. saprophyticus (strain ATCC 15305 / DSM 20229 / NCIMB 8711 / NCTC 7292 / S-41): metG (Q49UZ9)
- Stenotrophomonas maltophilia (strain K279a): metG (B2FPT0)
- Stenotrophomonas maltophilia (strain R551-3): metG (B4SRG1)
- Streptococcus pneumoniae (strain 70585): metG (C1C727)
- Streptococcus pneumoniae (strain ATCC BAA-255 / R6): metG (P67581)
- Streptococcus pneumoniae (strain CGSP14): metG (B2IQ55)
- Streptococcus pneumoniae serotype 4 (strain ATCC BAA-334 / TIGR4): metG (P67580)
- Streptococcus pyogenes serotype M1: metG (Q9A178)
- Streptococcus pyogenes serotype M18 (strain MGAS8232): metG (Q8P298)
- Streptococcus pyogenes serotype M3 (strain ATCC BAA-595 / MGAS315): metG (P0DG48)
- Streptococcus pyogenes serotype M3 (strain SSI-1): metG (P0DG49)
- Streptococcus pyogenes serotype M6 (strain ATCC BAA-946 / MGAS10394): metG (Q5XDK8)
- Streptomyces avermitilis (strain ATCC 31267 / DSM 46492 / JCM 5070 / NBRC 14893 / NCIMB 12804 / NRRL 8165 / MA-4680): metG (Q82F60)
- Streptomyces coelicolor (strain ATCC BAA-471 / A3(2) / M145): metG (Q9F2I9)
- Stutzerimonas stutzeri (strain A1501) (Pseudomonas stutzeri): metG (A4VJ05)
- Sulfolobus acidocaldarius (strain ATCC 33909 / DSM 639 / JCM 8929 / NBRC 15157 / NCIMB 11770): metG (Q4J8M3)
- Sulfurisphaera tokodaii (strain DSM 16993 / JCM 10545 / NBRC 100140 / 7) (Sulfolobus tokodaii): metG (Q971C1)
- Synechocystis sp. (strain ATCC 27184 / PCC 6803 / Kazusa): metG (Q55729)
- Takifugu rubripes (Japanese pufferfish) (Fugu rubripes): mars2 (Q90YI3)
- Thermobifida fusca (strain YX): metG (Q47SZ0)
- Thermococcus kodakarensis (strain ATCC BAA-918 / JCM 12380 / KOD1) (Pyrococcus kodakaraensis (strain KOD1)): metG (Q5JDZ7)
- Thermococcus onnurineus (strain NA1): metG (B6YUN0)
- Thermofilum pendens (strain DSM 2475 / Hrk 5): metG (A1RXT9)
- Thermomicrobium roseum (strain ATCC 27502 / DSM 5159 / P-2): metG (B9KZR0)
- Thermoplasma acidophilum (strain ATCC 25905 / DSM 1728 / JCM 9062 / NBRC 15155 / AMRC-C165): metG (Q9HJ12)
- Thermoplasma volcanium (strain ATCC 51530 / DSM 4299 / JCM 9571 / NBRC 15438 / GSS1): metG (Q979B7)
- Thermosynechococcus vestitus (strain NIES-2133 / IAM M-273 / BP-1): metG (P59081)
- Thermotoga maritima (strain ATCC 43589 / DSM 3109 / JCM 10099 / NBRC 100826 / MSB8): metG (O33925)
- Thermus thermophilus (strain ATCC 27634 / DSM 579 / HB8): metG (P23395)
- Thiobacillus denitrificans (strain ATCC 25259 / T1): metG (Q3SKG8)
- Tolumonas auensis (strain DSM 9187 / NBRC 110442 / TA 4): metG (C4LEX5)
- Treponema denticola (strain ATCC 35405 / DSM 14222 / CIP 103919 / JCM 8153 / KCTC 15104): metG (Q73NT9)
- Treponema pallidum (strain DSM 117211 / Nichols): metG (O83776)
- Ureaplasma parvum serovar 3 (strain ATCC 700970): metG (Q9PQU6)
- Vairimorpha ceranae (strain BRL01) (Microsporidian parasite) (Nosema ceranae): NCER_101052 (C4V943)
- Verminephrobacter eiseniae (strain EF01-2): metG (A1WRC4)
- Vesicomyosocius okutanii subsp. Calyptogena okutanii (strain HA): metG (A5CWL9)
- Vibrio atlanticus (strain LGP32) (Vibrio splendidus (strain Mel32)): metG (B7VLW8)
- Vibrio campbellii (strain ATCC BAA-1116): metG (A7MZT3)
- Vibrio cholerae serotype O1 (strain ATCC 39315 / El Tor Inaba N16961): metG (Q9KT69)
- Vibrio cholerae serotype O1 (strain ATCC 39541 / Classical Ogawa 395 / O395): metG (A5F2P8)
- Vibrio parahaemolyticus serotype O3:K6 (strain RIMD 2210633): metG (Q87N07)
- Vibrio vulnificus (strain CMCP6): metG (Q8D8F2)
- Vibrio vulnificus (strain YJ016): metG (Q7MM14)
- Wigglesworthia glossinidia brevipalpis: metG (Q8D219)
- Xanthomonas campestris pv. campestris (strain 8004): metG (Q4USM5)
- Xanthomonas campestris pv. campestris (strain ATCC 33913 / DSM 3586 / NCPPB 528 / LMG 568 / P 25): metG (Q8PAY7)
- Xanthomonas campestris pv. campestris (strain B100): metG (B0RWA1)
- Xanthomonas citri pv. citri (strain 306): metG (Q8PMP0)
- Xanthomonas euvesicatoria pv. vesicatoria (strain 85-10) (Xanthomonas campestris pv. vesicatoria): metG (Q3BVP1)
- Xanthomonas oryzae pv. oryzae (strain KACC10331 / KXO85): metG (Q5H1J3)
- Xanthomonas oryzae pv. oryzae (strain MAFF 311018): metG (Q2P4E9)
- Xanthomonas oryzae pv. oryzae (strain PXO99A): metG (B2SRQ4)
- Xenopus laevis (African clawed frog): mars1 (Q6PF21), mars2 (Q7T0Z0)
- Xylella fastidiosa (strain 9a5c): metG (Q9PFV8)
- Xylella fastidiosa (strain M12): metG (B0U472)
- Xylella fastidiosa (strain M23): metG (B2I7S0)
- Xylella fastidiosa (strain Temecula1 / ATCC 700964): metG (Q87B68)
- Yersinia enterocolitica serotype O:8 / biotype 1B (strain NCTC 13174 / 8081): metG (A1JTX6)
- Yersinia pestis: metG (Q8ZG01)
- Yersinia pestis (strain Pestoides F): metG (A4TKM9)
- Yersinia pestis bv. Antiqua (strain Angola): metG (A9R2M7)
- Yersinia pestis bv. Antiqua (strain Antiqua): metG (Q1C9T8)
- Yersinia pestis bv. Antiqua (strain Nepal516): metG (Q1CGU4)
- Yersinia pseudotuberculosis serotype I (strain IP32953): metG (Q66C72)
- Yersinia pseudotuberculosis serotype IB (strain PB1/+): metG (B2JZK3)
- Yersinia pseudotuberculosis serotype O:1b (strain IP 31758): metG (A7FJJ6)
- Yersinia pseudotuberculosis serotype O:3 (strain YPIII): metG (B1JPY8)

This is EC 6.1.1.10, methionine--tRNA ligase.
Other names: methionine translase; methionyl-transfer ribonucleate synthetase; methionyl-transfer ribonucleic acid synthetase; methionyl-transfer RNA synthetase; methionyl-tRNA synthetase; MetRS
Class: Ligases (EC 6.-.-.-) > Forming carbon-oxygen bonds (EC 6.1.-.-) > Ligases forming aminoacyl-tRNA and related compounds (EC 6.1.1.-)
Comments:
- In those organisms producing N-formylmethionyl-tRNA(fMet) for translation initiation, this enzyme also recognizes the initiator tRNA(fMet) and catalyzes the formation of L-methionyl-tRNA(fMet), the substrate for EC 2.1.2.9. (part 2 of 2)
